Relations of Homo sapiens DLG5-AS1 in Comparative Toxicogenomics Database, through Pathway Commons

DLG5-AS1 is affected by S-(1,2-dichlorovinyl)-L-cysteine [PMID 35811015]; lipopolysaccharide [PMID 35811015]; propofol [PMID 35238236]; valproic acid [PMID 29154799].